Pathway figure: Canonical signaling pathway of interferon-gamma
Paper: Deregulation of interferon-gamma receptor 1 expression and its implications for lung adenocarcinoma progression. Angeles C Tecalco-Cruz, et al. World J Clin Oncol. 2024 Feb 24;15(2). PMC10915940, F1
Automatic matches of the figure's words to Homo sapiens gene names (unchecked): JAK2, JAK1, STAT1, IFNGR1, IFNGR2

Caption: Canonical signaling pathway of interferon-gamma. The heterotetrameric receptor complex for interferon-gamma (IFN-γ) comprises IFNGR1 and IFNGR2. JAK1 and JAK2 proteins are associated with intracellular domains of IFNGR1 and IFNGR2, respectively. The binding of IFN-γ to its receptor complex promotes the transphosphorylation of JAK1/2, the phosphorylation of IFNGR1, and the recruitment of STAT1, followed by the STAT1 phosphorylation by JAK proteins. Phosphorylated STAT1 translocates into the nucleus to modulate the transcription of genes containing gamma-activated sequence motifs in their promoter regions. IFN-γ: Interferon-gamma; GAS: Gamma-activated sequence; ISGs: Interferon-stiumlated genes
